QNG1
Organism: Homo sapiens

Complexes listed under this subunit:
- QNG1 x2 [PDB; PDB:7ugk, PDB:8dl3]